REXO2 (Homo sapiens): relations recorded in Comparative Toxicogenomics Database
Pathway Commons computed the links between genes from records about chemicals. Many just mean that two genes share a chemical or a treatment in the cited papers.

REXO2 has its expression controlled by FGF2 [PMID 37664457]; NOG [PMID 27188386]; TGFB1 [PMID 30165855].
REXO2 has its state changed by AQP7 [PMID 11972053, 32406909]; AQP9 [PMID 11972053, 19341753, 32406909]; AS3MT [PMID 28537708, 32406909]; CTSL [PMID 23968587, 32406909]; GSTO1 [PMID 16930657, 32406909]; PNP [PMID 12928150, 19248796, 32406909]; SLCO1B1 [PMID 16479312, 32406909].
REXO2 is affected by 17beta-estradiol [PMID 30165855]; 2-methylcholine [PMID 21179406]; Bisphenol B [PMID 34186270]; acrolein [PMID 32699268]; all-trans-retinoic acid [PMID 33167477]; alpha-pinene [PMID 32699268]; aristolochic acid A [PMID 33212167]; arsenite(3-) [PMID 32406909]; benzo[a]pyrene [PMID 27901495]; bis(2-ethylhexyl) phthalate [PMID 31163220]; bisphenol F [PMID 34186270]; carbamazepine [PMID 25979313]; chloropicrin [PMID 26352163]; copper(II) sulfate [PMID 19549813]; cyclosporin A [PMID 20106945, 25562108]; dorsomorphin [PMID 27188386]; doxorubicin [PMID 29803840]; ethyl methanesulfonate [PMID 23649840]; ivermectin [PMID 32959892]; lithium chloride [PMID 23527032]; menadione [PMID 20044591]; ozone [PMID 32699268]; paracetamol [PMID 21420995, 25704631, 33387578]; perfluorononanoic acid [PMID 25812627]; perfluorooctane-1-sulfonic acid [PMID 25812627].
REXO2 is affected by perfluorooctanoic acid [PMID 25812627]; phenylmercury acetate [PMID 26272509, 27188386]; trichostatin A [PMID 24935251]; valproic acid [PMID 19101580, 23179753, 25979313, 26272509, 27188386, 28001369 and 1 more]; volatile organic compound [PMID 32699268].
REXO2 is in a complex with G3BP1.